Chromosome-Level Assembly of Male Opsariichthys bidens Genome Provides Insights into the Regulation of the GnRH Signaling Pathway and Genome Evolution
Chromosome-Level Assembly of Male Opsariichthys bidens Genome Provides Insights into the Regulation of the GnRH Signaling Pathway and Genome Evolution. Dong Liu, et al. Biology (Basel). 2022 Oct;11(10):1500. PMC9598921, F4

GnRH signaling pathway of male O. bidens’ genome. The gene-marked colors indicate the gene copy number presented on this signaling pathway (KEGG ID: ko04912).

Text mining of the figure suggests these Homo sapiens genes: MMP2, GRB2, CDC42, EGR1
